EC 3.5.1.5: urease (BRENDA) (part 6 of 10)
Reaction: Urea + H2O = CO2 + 2 NH3
Inhibitors (-) in Helicobacter pylori: 4-hydroxy-3-[(4-hydroxy-2-oxo-3,4-dihydro-2H-1-benzopyran-3-yl)(4-[[5-(3-methoxyphenyl)-1,3,4-thiadiazol-2-yl]amino]phenyl)methyl]-2H-1-benzopyran-2-one [Alomari 2019]; 4-hydroxy-3-[(4-hydroxy-2-oxo-3,4-dihydro-2H-1-benzopyran-3-yl)(4-[[5-(3-methylphenyl)-1,3,4-thiadiazol-2-yl]amino]phenyl)methyl]-2H-1-benzopyran-2-one [Alomari 2019]; 4-hydroxy-3-[(4-hydroxy-2-oxo-3,4-dihydro-2H-1-benzopyran-3-yl)(4-[[5-(3-nitrophenyl)-1,3,4-thiadiazol-2-yl]amino]phenyl)methyl]-2H-1-benzopyran-2-one [Alomari 2019]; 4-hydroxy-3-[(4-hydroxy-2-oxo-3,4-dihydro-2H-1-benzopyran-3-yl)(4-[[5-(4-methoxyphenyl)-1,3,4-thiadiazol-2-yl]amino]phenyl)methyl]-2H-1-benzopyran-2-one [Alomari 2019]; 4-hydroxy-3-[(4-hydroxy-2-oxo-3,4-dihydro-2H-1-benzopyran-3-yl)(4-[[5-(4-methylphenyl)-1,3,4-thiadiazol-2-yl]amino]phenyl)methyl]-2H-1-benzopyran-2-one [Alomari 2019]; 4-hydroxy-3-[(4-hydroxy-2-oxo-3,4-dihydro-2H-1-benzopyran-3-yl)[4-([5-[4-(trifluoromethyl)phenyl]-1,3,4-thiadiazol-2-yl]amino)phenyl]methyl]-2H-1-benzopyran-2-one [Alomari 2019]; hydroxy[3-(5-[4-[(4-hydroxy-2-oxo-2H-1-benzopyran-3-yl)(4-hydroxy-2-oxo-3,4-dihydro-2H-1-benzopyran-3-yl)methyl]anilino]-1,3,4-thiadiazol-2-yl)phenyl]oxoammonium [Alomari 2019]; oxovanadium complex [VOL(AHA)] (reaction of N'-(3-bromo-2-hydroxybenzylidene)-4-methoxybenzohydrazide and acetohydroxamic acid with VO(acac)2 in methanol gives the complex [VOL(AHA)]. The benzohydrazone ligand, in its dianionic form, coordinates to V atom through the phenolate oxygen, imino nitrogen and enolate oxygen. The acetohydroxamic acid coordinates to V atom through the carbonyl oxygen and deprotonated hydroxyl oxygen. The V atom is in octahedral coordination. The percent inhibition at concentration of 0.1 mM/l on Helicobacter pylori urease is 78% for the oxovanadium complex) [Qu 2015]; copper(II) complex [CuClL1]*CH3OH (L2 is the deprotonated form of 4-bromo-N'-(2-hydroxy-5-methoxybenzylidene)benzohydrazide) [Pan 2016]; copper(II) complex [CuClL2]*CH3OH (L3 is the deprotonated form of N'-(2-hydroxy-5-methoxybenzylidene)-3-methylbenzohydrazide) [Pan 2016]; copper(II) complex [CuL1(NCS)] (L1 is the deprotonated form of N'-(2-hydroxybenzylidene)-3-methylbenzohydrazide. NCS is N-chlorsuccinimide) [Pan 2016]; copper(II) complex [CuL3(NCS)]*CH3OH (L4 is the deprotonated form of 2-chloro-N'-(2-hydroxy-5-methoxybenzylidene)benzohydrazide) [Pan 2016]; copper(II) complex [CuL4(NCS)]*0.4H2O (L5 is the dianionic form of N'-(2-hydroxybenzylidene)-3-methylbenzohydrazide) [Pan 2016]
Inhibitors (-) in Helicobacter pylori: copper(II) complex [CuL5(bipy)] (bipy is 2,2'-bipyridine) [Pan 2016]; hydroxamic acid (hydroxamic acids are strong inhibitors of urease due to their chelating ability. They bind the Ni(II) centers present in the active site of urease in their anionic form via the (O,O) coordination mode. The Ni(II) centers of the urease active site are electrophilic in nature. This is responsible for appreciable charge transfer from the nucleophilic oxygen centers of the hydroxamate ligand to the Ni(II) centers when they bind in the active site. Hydroxamic acids with hydrophobic groups attached to them are more potent inhibitors of urease because they can easily penetrate the hydrophobic environment surrounding the active site. The -CONHO-x01moiety of the hydroxamic acid is also found to be absolutely necessary for chelation and inhibition of urease) [Arora 2018]
IC50 in Helicobacter pylori: 0.03 mM for 4-(p-hydroxyphenethyl)pyrogallol [Xiao 2007]; 0.14 mM for 7,8,4'-trihydroxyisoflavone [Xiao 2007]; 0.011 mM for 4-(1-amino-2-(4-hydroxyphenyl)ethyl)benzene-1,2,3-triol [Li 2009]; 0.017 mM for Acetohydroxamic acid [Li 2009]; 0.047 mM for 4-(1-amino-2-(4-hydroxyphenyl)ethyl)benzene-1,2-diol [Li 2009]; 0.0015 mM for 4-[2-(4-hydroxyphenyl)ethyl]benzene-1,2-diol (cell free urease preparation, pH not specified in the publication, temperature not specified in the publication) [Xiao 2010]; 0.0049 mM for 4-ethylbenzene-1,2-diol (cell free urease preparation, pH not specified in the publication, temperature not specified in the publication) [Xiao 2010]; 0.0062 mM for 4-[2-(4-fluorophenyl)ethyl]benzene-1,2-diol (cell free urease preparation, pH not specified in the publication, temperature not specified in the publication) [Xiao 2010]; 0.0079 mM for 4-butylbenzene-1,2-diol (cell free urease preparation, pH not specified in the publication, temperature not specified in the publication) [Xiao 2010]; 0.0083 mM for 4-[2-(4-chlorophenyl)ethyl]benzene-1,2-diol (cell free urease preparation, pH not specified in the publication, temperature not specified in the publication) [Xiao 2010]; 0.0123 mM for 4-hexylbenzene-1,2-diol (cell free urease preparation, pH not specified in the publication, temperature not specified in the publication) [Xiao 2010]; 0.0157 mM for 4-[2-(3-chlorophenyl)ethyl]benzene-1,2-diol (cell free urease preparation, pH not specified in the publication, temperature not specified in the publication) [Xiao 2010]; 0.0169 mM for 4-[2-(3-bromophenyl)ethyl]benzene-1,2-diol (cell free urease preparation, pH not specified in the publication, temperature not specified in the publication) [Xiao 2010]; 0.0172 mM for N-hydroxyacetamide (cell free urease preparation, pH not specified in the publication, temperature not specified in the publication) [Xiao 2010]; 0.0227 mM for 4-[2-(3,4-dimethoxyphenyl)ethyl]benzene-1,2-diol (cell free urease preparation, pH not specified in the publication, temperature not specified in the publication) [Xiao 2010]; 0.032 mM for 4-[2-(4-hydroxyphenyl)ethyl]benzene-1,2,3-triol (cell free urease preparation, pH not specified in the publication, temperature not specified in the publication) [Xiao 2010]; 0.034 mM for 4-ethylbenzene-1,2,3-triol (cell free urease preparation, pH not specified in the publication, temperature not specified in the publication) [Xiao 2010]; 0.043 mM for 4-[2-(4-fluorophenyl)ethyl]benzene-1,2,3-triol (cell free urease preparation, pH not specified in the publication, temperature not specified in the publication) [Xiao 2010]
IC50 in Helicobacter pylori: 0.047 mM for 4-[2-(4-chlorophenyl)ethyl]benzene-1,2,3-triol (cell free urease preparation, pH not specified in the publication, temperature not specified in the publication) [Xiao 2010]; 0.048 mM for 4-[2-(4-bromophenyl)ethyl]benzene-1,2,3-triol (cell free urease preparation, pH not specified in the publication, temperature not specified in the publication) [Xiao 2010]; 0.05 mM for 4-[2-(3-chlorophenyl)ethyl]benzene-1,2,3-triol (cell free urease preparation, pH not specified in the publication, temperature not specified in the publication) [Xiao 2010]; 0.052 mM for 4-[2-(3-bromophenyl)ethyl]benzene-1,2,3-triol (cell free urease preparation, pH not specified in the publication, temperature not specified in the publication) [Xiao 2010]; 0.058 mM for 4-octylbenzene-1,2-diol (cell free urease preparation, pH not specified in the publication, temperature not specified in the publication) [Xiao 2010]; 0.069 mM for 4-[2-(3,4-diethoxyphenyl)ethyl]benzene-1,2,3-triol (cell free urease preparation, pH not specified in the publication, temperature not specified in the publication) [Xiao 2010]; 0.071 mM for 4-[2-(3,4-dimethoxyphenyl)ethyl]benzene-1,2,3-triol (cell free urease preparation, pH not specified in the publication, temperature not specified in the publication) [Xiao 2010]; 0.079 mM for 4-butylbenzene-1,2,3-triol (cell free urease preparation, pH not specified in the publication, temperature not specified in the publication) [Xiao 2010]; 0.091 mM for 4-hexylbenzene-1,2,3-triol (cell free urease preparation, pH not specified in the publication, temperature not specified in the publication) [Xiao 2010]; 0.103 mM for 4-octylbenzene-1,2,3-triol (cell free urease preparation, pH not specified in the publication, temperature not specified in the publication) [Xiao 2010]; 0.124 mM for 4-decylbenzene-1,2,3-triol (cell free urease preparation, pH not specified in the publication, temperature not specified in the publication) [Xiao 2010]; 0.168 mM for 4-dodecylbenzene-1,2,3-triol (cell free urease preparation, pH not specified in the publication, temperature not specified in the publication) [Xiao 2010]; 0.204 mM for 4-[2-(3,4-dimethoxyphenyl)ethyl]phenol (cell free urease preparation, pH not specified in the publication, temperature not specified in the publication) [Xiao 2010]; 0.227 mM for 2-[2-(3,4-dimethoxyphenyl)ethyl]phenol (cell free urease preparation, pH not specified in the publication, temperature not specified in the publication) [Xiao 2010]
IC50 in Helicobacter pylori: 0.235 mM for 4-[2-(3-chlorophenyl)ethyl]-1,2-dimethoxybenzene (cell free urease preparation, pH not specified in the publication, temperature not specified in the publication) [Xiao 2010]; 0.25 mM for 4-tetradecylbenzene-1,2,3-triol (cell free urease preparation, pH not specified in the publication, temperature not specified in the publication) [Xiao 2010]; 0.254 mM for 4-[2-(4-chlorophenyl)ethyl]-1,2-dimethoxybenzene (cell free urease preparation, pH not specified in the publication, temperature not specified in the publication) [Xiao 2010]; 0.07 mM for 6-hydroxytetradecanoic acid (pH and temperature not specified in the publication) [Sokmen 2014]; 0.083 mM for 9-hydroxytetradecanoic acid (pH and temperature not specified in the publication) [Sokmen 2014]; 0.09 mM for 7-hydroxytetradecanoic acid (pH and temperature not specified in the publication) [Sokmen 2014]; 0.1 mM for 3-hydroxytetradecanoic acid (pH and temperature not specified in the publication) [Sokmen 2014]; 0.101 mM for 12-hydroxytetradecanoic acid (pH and temperature not specified in the publication) [Sokmen 2014]; 0.0079 mM for 7-hydroxy-3-(4-hydroxyphenyl)-4H-1-benzopyran-4-one (pH 8.2, 30°C) [Ndemangou 2013]; 0.0084 mM for 7-O-methylcuneantin (pH 8.2, 30°C) [Ndemangou 2013]; 0.0111 mM for 6a,12a-dehydroxydegueline (pH 8.2, 30°C) [Ndemangou 2013]; 0.012 mM for 4'-O-methylderrone (pH 8.2, 30°C) [Ndemangou 2013]; 0.0126 mM for 2',4',5',7-tetramethoxyisoflavone (pH 8.2, 30°C) [Ndemangou 2013]; 0.0173 mM for atalantoflavone (pH 8.2, 30°C) [Ndemangou 2013]; 0.0216 mM for Thiourea (pH 8.2, 30°C) [Ndemangou 2013]; 0.0254 mM for 4'-O-methylalpinumisoflavone (pH 8.2, 30°C) [Ndemangou 2013]; 0.0944 mM for Calopogonium isoflavone A (pH 8.2, 30°C) [Ndemangou 2013]; 0.232 mM for alpinumisoflavone (pH 8.2, 30°C) [Ndemangou 2013]; 0.0084 mM for N'-(2-bromobenzylidene)-2-(4-nitrophenoxy)acetohydrazide (23°C, pH not specified in the publication) [Sheng 2015]; 0.0202 mM for N'-(4-nitrobenzylidene)-2-(4-nitrophenoxy)acetohydrazide (23°C, pH not specified in the publication) [Sheng 2015]; 0.00012 mM for 4-hydroxy-3-[(4-hydroxy-2-oxo-3,4-dihydro-2H-1-benzopyran-3-yl)[4-([5-[4-(trifluoromethyl)phenyl]-1,3,4-thiadiazol-2-yl]amino)phenyl]methyl]-2H-1-benzopyran-2-one (30°C, pH not specified in the publication) [Alomari 2019]; 0.00029 mM for 3-[(4-[[5-(2-fluorophenyl)-1,3,4-thiadiazol-2-yl]amino]phenyl)(4-hydroxy-2-oxo-3,4-dihydro-2H-1-benzopyran-3-yl)methyl]-4-hydroxy-2H-1-benzopyran-2-one (30°C, pH not specified in the publication) [Alomari 2019]
IC50 in Helicobacter pylori: 0.00225 mM for 3-[(4-[[5-(2-chlorophenyl)-1,3,4-thiadiazol-2-yl]amino]phenyl)(4-hydroxy-2-oxo-3,4-dihydro-2H-1-benzopyran-3-yl)methyl]-4-hydroxy-2H-1-benzopyran-2-one (30°C, pH not specified in the publication) [Alomari 2019]; 0.0024 mM for 3-[(4-[[5-(4-fluorophenyl)-1,3,4-thiadiazol-2-yl]amino]phenyl)(4-hydroxy-2-oxo-3,4-dihydro-2H-1-benzopyran-3-yl)methyl]-4-hydroxy-2H-1-benzopyran-2-one (30°C, pH not specified in the publication) [Alomari 2019]; 0.00512 mM for 3-[(4-[[5-(3-fluorophenyl)-1,3,4-thiadiazol-2-yl]amino]phenyl)(4-hydroxy-2-oxo-3,4-dihydro-2H-1-benzopyran-3-yl)methyl]-4-hydroxy-2H-1-benzopyran-2-one (30°C, pH not specified in the publication) [Alomari 2019]; 0.0056 mM for 4-hydroxy-3-[(4-hydroxy-2-oxo-3,4-dihydro-2H-1-benzopyran-3-yl)(4-[[5-(2-methoxyphenyl)-1,3,4-thiadiazol-2-yl]amino]phenyl)methyl]-2H-1-benzopyran-2-one (30°C, pH not specified in the publication) [Alomari 2019]; 0.00608 mM for 3-[(4-[[5-(4-chlorophenyl)-1,3,4-thiadiazol-2-yl]amino]phenyl)(4-hydroxy-2-oxo-3,4-dihydro-2H-1-benzopyran-3-yl)methyl]-4-hydroxy-2H-1-benzopyran-2-one (30°C, pH not specified in the publication) [Alomari 2019]; 0.00741 mM for 3-[(4-[[5-(2-bromophenyl)-1,3,4-thiadiazol-2-yl]amino]phenyl)(4-hydroxy-2-oxo-3,4-dihydro-2H-1-benzopyran-3-yl)methyl]-4-hydroxy-2H-1-benzopyran-2-one (30°C, pH not specified in the publication) [Alomari 2019]; 0.0105 mM for 4-hydroxy-3-[(4-hydroxy-2-oxo-3,4-dihydro-2H-1-benzopyran-3-yl)(4-[[5-(4-methoxyphenyl)-1,3,4-thiadiazol-2-yl]amino]phenyl)methyl]-2H-1-benzopyran-2-one (30°C, pH not specified in the publication) [Alomari 2019]; 0.01397 mM for 3-[(4-[[5-(4-bromophenyl)-1,3,4-thiadiazol-2-yl]amino]phenyl)(4-hydroxy-2-oxo-3,4-dihydro-2H-1-benzopyran-3-yl)methyl]-4-hydroxy-2H-1-benzopyran-2-one (30°C, pH not specified in the publication) [Alomari 2019]; 0.01406 mM for 3-[(4-[[5-(3-chlorophenyl)-1,3,4-thiadiazol-2-yl]amino]phenyl)(4-hydroxy-2-oxo-3,4-dihydro-2H-1-benzopyran-3-yl)methyl]-4-hydroxy-2H-1-benzopyran-2-one (30°C, pH not specified in the publication) [Alomari 2019]; 0.01469 mM for 4-hydroxy-3-[(4-hydroxy-2-oxo-3,4-dihydro-2H-1-benzopyran-3-yl)(4-[[5-(3-nitrophenyl)-1,3,4-thiadiazol-2-yl]amino]phenyl)methyl]-2H-1-benzopyran-2-one (30°C, pH not specified in the publication) [Alomari 2019]; 0.01522 mM for 4-hydroxy-3-[(4-hydroxy-2-oxo-3,4-dihydro-2H-1-benzopyran-3-yl)(4-[[5-(2-methylphenyl)-1,3,4-thiadiazol-2-yl]amino]phenyl)methyl]-2H-1-benzopyran-2-one (30°C, pH not specified in the publication) [Alomari 2019]
IC50 in Helicobacter pylori: 0.0153 mM for 4-hydroxy-3-[(4-hydroxy-2-oxo-3,4-dihydro-2H-1-benzopyran-3-yl)(4-[[5-(3-methoxyphenyl)-1,3,4-thiadiazol-2-yl]amino]phenyl)methyl]-2H-1-benzopyran-2-one (30°C, pH not specified in the publication) [Alomari 2019]; 0.01585 mM for 3-[(4-[[5-(3-bromophenyl)-1,3,4-thiadiazol-2-yl]amino]phenyl)(4-hydroxy-2-oxo-3,4-dihydro-2H-1-benzopyran-3-yl)methyl]-4-hydroxy-2H-1-benzopyran-2-one (30°C, pH not specified in the publication) [Alomari 2019]; 0.02336 mM for 4-hydroxy-3-[(4-hydroxy-2-oxo-3,4-dihydro-2H-1-benzopyran-3-yl)(4-[[5-(4-methylphenyl)-1,3,4-thiadiazol-2-yl]amino]phenyl)methyl]-2H-1-benzopyran-2-one (30°C, pH not specified in the publication) [Alomari 2019]; 0.03102 mM for hydroxy[3-(5-[4-[(4-hydroxy-2-oxo-2H-1-benzopyran-3-yl)(4-hydroxy-2-oxo-3,4-dihydro-2H-1-benzopyran-3-yl)methyl]anilino]-1,3,4-thiadiazol-2-yl)phenyl]oxoammonium (30°C, pH not specified in the publication) [Alomari 2019]; 0.03844 mM for 4-hydroxy-3-[(4-hydroxy-2-oxo-3,4-dihydro-2H-1-benzopyran-3-yl)(4-[[5-(3-methylphenyl)-1,3,4-thiadiazol-2-yl]amino]phenyl)methyl]-2H-1-benzopyran-2-one (30°C, pH not specified in the publication) [Alomari 2019]; 0.0365 mM for oxovanadium complex [VOL(AHA)] (37°C, pH 7.4) [Qu 2015]; 0.1 mM for copper(II) complex [CuL5(bipy)] (pH 7.4, 37°C) [Pan 2016]; 0.2 mM for copper(II) complex [CuClL1]*CH3OH (pH 7.4, 37°C) [Pan 2016]; 0.26 mM for copper(II) complex [CuL4(NCS)]*0.4H2O (pH 7.4, 37°C) [Pan 2016]; 4.06 mM for copper(II) complex [CuClL2]*CH3OH (pH 7.4, 37°C) [Pan 2016]; 5.14 mM for copper(II) complex [CuL1(NCS)] (pH 7.4, 37°C) [Pan 2016]; 5.52 mM for copper(II) complex [CuL3(NCS)]*CH3OH (pH 7.4, 37°C) [Pan 2016]
KM in Helicobacter pylori: 0.48 mM for Urea [Evans 1991]; sigmoid curve at low urea concentration (below 0.1 mM). In the presence of glycerol or PEG (preservatives), the sigmoid pattern changes to a rectangular hyperbola, and urea hydrolysis is consistent with Michaelis-Menten kinetics. Based on the kinetics of urease in the presence of the preservatives, the two forms of urease i.e., (alpha beta)3 and (alpha beta)6 may well exist in Helicobacter pylori. The hyperbolic kinetics adopted by the dissociated form of urease may allow for maximal urea assimilation by Helicobacter pylori under acidic conditions and at low urea concentration [Gang 2009]; 0.21 mM for Urea (pH 6.8, 37°C, Vmax: 1200 micromol/min/mg, in the presence of preservatives PEG or glycerol) [Gang 2009]; 0.2 mM for Urea (range Km: 0.2-0.8 mM, pH 8.0, temperature not specified in the publication) [Krajewska 2009]
Specific activity in Helicobacter pylori: 1700 µmol/min/mg (pH 8.0, temperature not specified) [Krajewska 2009]
Function in Helicobacter pylori: physiological function (effects of urease added to rabbit platelets are assessed turbidimetrically. Fluorescein-labelled HPU bound to platelets but not to erythrocytes. HPU induces aggregation of rabbit platelets accompanied by ATP secretion. No correlation is found between platelet activation and ureolytic activity of HPU) [Wassermann 2010]; physiological function (the bacterium typically colonizes the mucosal lining of the stomach, where the increase in pH of the strongly acidic environment allows the bacterium that requires pH 6-8 to grow, to persist in the hostile conditions. Concomitantly it incurs damage to the host tissue, thereby giving rise to gastritis and gastroduodenal ulcers. The damaging factors are ammonia and monochloramine) [Krajewska 2009]; physiological function (the biosynthesis of the active metal-bound form of the nickel-dependent enzyme urease involves the formation of a lysine-carbamate functional group concomitantly with the delivery of two Ni2+- ions into the precast active site of the apoenzyme and with GTP hydrolysis. In the urease system, this role is performed by UreG, an accessory protein belonging to the group of homologous P-loop GTPases) [Zambelli 2009]; physiological function (neutralization of acid by ammonia is essential for gastric Helicobacter pylori colonization) [Heyl 2013]
Subunits in Helicobacter pylori: hexamer (3 * 30400 + 3 * 64300, SDS-PAGE) [Turbett 1992]; hexamer (3 * 30100 + 3 * 64300, SDS-PAGE) [Turbett 1992]; x * 31000 + x * 66000, SDS-PAGE [Evans 1991]; x * 65000 (UreA) + x * 32000 (UreB), SDS-PAGE [Hassani 2009]; hexamer (purified enzyme may be a hexameric aggregate, consistent with the reported stoichiometry of (29-63 kDa) * 6 of Helicobacter pylori) [Gang 2009]; dodecamer (((alpha beta)3)4 dodecameric complex, method not specified) [Krajewska 2009]; dodecamer (the enzyme consists of a spherical assembly composed of four (alphabeta)3 units having three-fold symmetry. It has a dodecameric ((alphabeta)3)4 architecture) [Arora 2018]
Molecular weight in Helicobacter pylori: 30100 Da (3 * 30100 + 3 * 64300, SDS-PAGE) [Turbett 1992]; 30400 Da (3 * 30400 + 3 * 64300, SDS-PAGE) [Turbett 1992]; 64300 Da (3 * 30400 + 3 * 64300, SDS-PAGE) [Turbett 1992]; 64300 Da (3 * 30100 + 3 * 64300, SDS-PAGE) [Turbett 1992]; 484000 Da (non-denaturing PAGE) [Turbett 1992]; 31000 Da (x * 31000 + x * 66000, SDS-PAGE) [Evans 1991]; 66000 Da (x * 31000 + x * 66000, SDS-PAGE) [Evans 1991]; 600000 Da (gel filtration) [Evans 1991]; 32000 Da (x * 65000 (UreA) + x * 32000 (UreB), SDS-PAGE) [Hassani 2009]; 65000 Da (x * 65000 (UreA) + x * 32000 (UreB), SDS-PAGE) [Hassani 2009]; 30000 Da (SDS-PAGE, two major bands at 30 kDa and 60 kDa) [Wassermann 2010]; 60000 Da (SDS-PAGE, two major bands at 30 kDa and 60 kDa) [Wassermann 2010]; 29000 Da (SDS-PAGE, subunits of the purified urease are shown to be stoichiometrically equal, with estimated molecular masses of 63 kDa and 29kDa) [Gang 2009]; 63000 Da (SDS-PAGE, subunits of the purified urease are shown to be stoichiometrically equal, with estimated molecular masses of 63 kDa and 29kDa) [Gang 2009]; 580000 Da (gel filtration) [Gang 2009]; 26500 Da (beta subunit, method not specified) [Krajewska 2009]; 61000 Da (alpha subunit, method not specified) [Krajewska 2009]
pH optimum in Helicobacter pylori: 8 [Evans 1991, Krajewska 2009]; 7.5 (assay at) [Wassermann 2010]; 6.8 (assay at) [Gang 2009]; 8.2 (assay at) [Ndemangou 2013]
pH range in Helicobacter pylori: 4.5-10 (pH 4.5: about 45% of maximal activity, pH 10.0: about 70% of maximal activity) [Evans 1991]
Temperature optimum in Helicobacter pylori: 37 °C (assay at) [Wassermann 2010, Gang 2009]; 30 °C (assay at) [Ndemangou 2013]
pH stability in Helicobacter pylori: 4 (enzyme gets irreversibly inactivated at pH 4) [Gang 2009]; 5 (irreversibly inactivated below pH 5) [Krajewska 2009]
Stability in Helicobacter pylori: stability at 4°C is enhanced by addition of glycerol or 2-mercaptoethanol [Perez-Perez 1994]
Cloning in Helicobacter pylori: recombinantly expressed in Escherichia coli [Wassermann 2010]
Purification in Helicobacter pylori: using ammonium sulfate precipitation, dialysis, and anion exchange chromatography [Wassermann 2010]; using NH4(SO4)2 precipitation, phenyl-Sepharose column chromatography and gel filtration [Gang 2009]
Application in Helicobacter pylori: medicine (enhancement of intragastric enzyme activity is not strictly a function of pH-value, but is related to differential effects of the availability of nickel, which is required for enzyme activity) [Agha 2005]; medicine (the action of urease in the upper intestinal tract is exploited in a non-invasive urease breath test for the diagnosis of bacterial infections of Helicobacter pylori: 13C- or 14C-labelled urea is ingested, and if the bacterium is present in the stomach, the urea is converted into isotope-labelled carbon dioxide. This is absorbed into the blood and exhaled in the breath, where it is detected by mass spectrometer or scintillation counter) [Krajewska 2009]; drug development (3-,6-,7-,9-,12-monohydroxy tetradecanoic acid isomers can be used in agriculture, pharmacy and cosmetic industries due to their excellent antielastase, antiurease and antioxidant activities. Hydroxy fatty acids can be urease inhibitors and anti-Helicobacter pylori agents due to their antiurease activity) [Sokmen 2014]; drug development (urease is considered a first line target for drug development and vaccination against Helicobacter pylori infection) [Heyl 2013]
Names used in Helicobacter pylori: Urea amidohydrolase [Li 2009]; urease [Li 2009, Hassani 2009, Wassermann 2010, Gang 2009, Krajewska 2009, Zambelli 2009, Xiao 2010]; HPU [Wassermann 2010]; urea amido hydrolase [Sokmen 2014]

Protein in Klebsiella aerogenes: studied in [Moncrief 1995, Pearson 2000, Martin 1992, Park 1996, Lee 1990, Park 1993, Krajewska 2009, Farrugia 2015]; ureC (P18314), ureB (P18315), ureA (P18316) (subunits alpha, beta, gamma) [Quiroz-Valenzuela 2008]; ureC (P18314) [Macomber 2015]
Reaction and mechanism in Klebsiella aerogenes: urea + H2O = CO2 + 2 NH3 (mechanism) [Pearson 2000]
Natural substrates and products in Klebsiella aerogenes: urea + H2O -> CO2 + 2 NH3 [Macomber 2015]
Substrates and products in Klebsiella aerogenes: urea + H2O -> CO2 + NH3 [Moncrief 1995, Pearson 2000, Martin 1992, Park 1996, Lee 1990, Park 1993, Krajewska 2009]
Metals and ions in Klebsiella aerogenes: Nickel (dinuclear nickel active site) [Pearson 2000]; Nickel (wild-type enzyme contains 4.6 atoms of nickel per molecule of urease, the nickel content of the mutant enzymes C319A, C319S, C319D and C319Y is lower) [Martin 1992]; Nickel (nickel metalloenzyme) [Martin 1992, Park 1996, Lee 1990]; urease apoprotein binds numerous metal ions [Park 1996]; Nickel (partial activation of the apoprotein in presence of Ni(II) and CO2, incubation with Ni alone leads to the formation of inactive proteins) [Park 1996]; Nickel (addition of Ni to purified apourease does not yield active enzyme, the apoenzyme is very slowly activated in vivo by addition of Ni2+ ions to Ni-free cell cultures, apourease activation is an energy-dependent process that is deactivated by cell disruption) [Lee 1990]; Ni2+ (urease activation: apoprotein (UreABC)3 + 6 Ni2+) [Quiroz-Valenzuela 2008]; Ni2+ (the nickel-containing enzyme requires four accessory proteins for proper active site metalation. The metallochaperone UreE delivers nickel to UreG, a GTPase that forms a UreD/UreF/UreG complex, which binds to urease apoprotein via UreD. A molecular tunnel in UreD is a direct facilitator of nickel transfer into urease) [Farrugia 2015]
Inhibitors (-) in Klebsiella aerogenes: iodoacetamide (phosphate protects wild-type enzyme from inactivation, does not affect inactivation of C319S urease) [Martin 1992]; epigallocatechin (strong time-dependent inactivation of urease that is not due to their oxygen sensitivity. Rather, the compound appears to inactivate urease by reacting with a specific Cys residue located on the flexible loop. Substitution of this cysteine by alanine in the C319A variant increases the urease resistance) [Macomber 2015]; caftaric acid, desmosine, kanamycin, and labetalol, each examined at concentrations up to 0.6 mM, show little to no inhibitory activity [Macomber 2015]; quercetin (strong time-dependent inactivation of urease that is not due to their oxygen sensitivity. Rather, the compound appears to inactivate urease by reacting with a specific Cys residue located on the flexible loop. Substitution of this cysteine by alanine in the C319A variant increases the urease resistance) [Macomber 2015]
KM in Klebsiella aerogenes: 2.4 mM for Urea (wild-type enzyme) [Pearson 2000]; 2.7 mM for Urea (mutant R336Q) [Pearson 2000]; 3.6 mM for Urea (mutant D221N) [Pearson 2000]; 7.4 mM for Urea (mutant H320N) [Pearson 2000]; 10.6 mM for Urea (mutant H320Q) [Pearson 2000]; 10.9 mM for Urea (mutant H320A) [Pearson 2000]; 24 mM for Urea (mutant D221A) [Pearson 2000]; 175 mM for Urea (mutant H219N) [Pearson 2000]; 227 mM for Urea (mutant H219Q) [Pearson 2000]; 2090 mM for Urea (mutant H219A) [Pearson 2000]; 2.9 mM for Urea (wild-type enzyme) [Martin 1992]; 5 mM for Urea (mutant 319A) [Martin 1992]; 5.4 mM for Urea (mutant C319D) [Martin 1992]; 11.3 mM for Urea (mutant C319S) [Martin 1992]; 1.4 mM for Urea (mutant betaH41A) [Park 1993]; 1.5 mM for Urea (mutant betaH39A) [Park 1993]; 1.6 mM for Urea (mutant alphah312A) [Park 1993]; 1.9 mM for Urea (mutant gammaH96A) [Park 1993]; 2 mM for Urea (mutant alphaH321A) [Park 1993]; 2.3 mM for Urea (wild-type enzyme) [Park 1993]; 8.3 mM for Urea (mutant alphaH320A) [Park 1993]; 1100 mM for Urea (mutant alphaH219A) [Park 1993]; 2.8 mM for Urea (pH 7.0, 37°C) [Krajewska 2009]; 2.8 mM for Urea (pH 7.5, temperature not specified in the publication) [Krajewska 2009]; 2.8 mM for Urea (pH 7.75, temperature not specified in the publication) [Krajewska 2009]
kcat in Klebsiella aerogenes: 0.06 s-1 for Urea (mutant H320N) [Pearson 2000]; 0.068 s-1 for Urea (mutant H320A) [Pearson 2000]; 0.33 s-1 for Urea (mutant H320Q) [Pearson 2000]; 0.62 s-1 for Urea (mutant R336Q) [Pearson 2000]; 1.7 s-1 for Urea (mutant D221A) [Pearson 2000]; 60 s-1 for Urea (mutant D221N) [Pearson 2000]; 194 s-1 for Urea (mutant H219A) [Pearson 2000]; 322 s-1 for Urea (mutant H219N) [Pearson 2000]; 1860 s-1 for Urea (mutant H219Q) [Pearson 2000]; 2970 s-1 for Urea (wild-type enzyme) [Pearson 2000]; 3500 s-1 for Urea (pH 7.0, 37°C) [Krajewska 2009]
kcat/KM in Klebsiella aerogenes: 1250 mM-1 s-1 for Urea (pH 7.0, 37°C) [Krajewska 2009]
Specific activity in Klebsiella aerogenes: 440 µmol/min/mg (G11P (UreB), 1.67 Ni2+/active site) [Quiroz-Valenzuela 2008]; 2200 µmol/min/mg (wild type, 2.1 Ni2+/active site) [Quiroz-Valenzuela 2008]; 690 µmol/min/mg (pH 7.5, temperature not specified in the publication) [Krajewska 2009]; 2500 µmol/min/mg (pH 7.75, temperature not specified in the publication) [Krajewska 2009]
Variants in Klebsiella aerogenes: D221A (low activity, small increase in Km-value and pH 5 optimum) [Pearson 2000]; H219A (1000fold increased Km-value over that of the native enzyme) [Pearson 2000]; H219H (100fold increased Km-value over that of the native enzyme) [Pearson 2000]; H219Q (100fold increased Km-value over that of the native enzyme) [Pearson 2000]; H320A (100000fold deficiencies in rates, modest Km changes, disorders in the peptide flap covering their active sites, the pH-optimum is anomalous with optima near pH 6 and shoulders that extend to pH 9) [Pearson 2000]; H320N (100000fold deficiencies in rates, modest Km changes, disorders in the peptide flap covering their active sites, the pH-optimum is anomalous with optima near pH 6 and shoulders that extend to pH 9) [Pearson 2000]; H320Q (100000fold deficiencies in rates, modest Km changes, disorders in the peptide flap covering their active sites, the pH-optimum is anomalous with optima near pH 6 and shoulders that extend to pH 9) [Pearson 2000]; R336Q (0.0001fold decreased catalytic rate with near-normal pH dependence, unaffected Km-value, phenylglyoxal inactivates at over half the rate observed for the native enzyme) [Pearson 2000]; C319A (no activity) [Martin 1992]; C319A (48% of the activity of the wild-type enzyme, nickel content of the mutant is lower than that of the wild-type enzyme, small increase in Km-value) [Martin 1992]; C319D (0.03% of the activity of the wild-type enzyme, nickel content of the mutant is lower than that of the wild-type enzyme, small increase in Km-value) [Martin 1992]; C319S (4.5% of the activity of the wild-type enzyme, nickel content of the mutant is lower than that of the wild-type enzyme, small increase in Km-value) [Martin 1992]; alphaH134A (no detectable activity, 53% of the nickel content of wild-type enzyme) [Park 1993]; alphaH136A (no detectable activity, 6% of the nickel content of wild-type enzyme) [Park 1993]; alphaH219A (1.9% of the activity of the wild-type enzyme, 80% of the nickel content of the wild type enzyme, very high Km-value compared to wild-type enzyme) [Park 1993]; alphaH246A (no detectable activity, 21% of the nickel content of wild-type enzyme) [Park 1993]; alphaH320A (normal nickel content, 0.003% of the activity of the wild-type enzyme, unlike wild-type enzyme no inactivation by diethyldicarbonate) [Park 1993]; alphaH321A (activity and nickel content are similar to wild-type enzyme) [Park 1993]; betaH39A (activity and nickel content are similar to wild-type enzyme) [Park 1993]
Variants in Klebsiella aerogenes: betaH41A (activity and nickel content are similar to wild-type enzyme) [Park 1993]; gammaH96A (activity and nickel content are similar to wild-type enzyme) [Park 1993]; G11P (UreB, subunit beta, analysis of urease activation) [Quiroz-Valenzuela 2008]; G18P (UreB, subunit beta, analysis of urease activation) [Quiroz-Valenzuela 2008]; C319A (mutation increases the urease resistance to both epigallocatechin and quercetin) [Macomber 2015]
Subunits in Klebsiella aerogenes: decamer (alpha2beta4tau4, 2 * 72000 + 4 * 11000 + 4 * 9000, SDS-PAGE) [Lee 1990]; nonamer ((UreABC)3) [Quiroz-Valenzuela 2008]; trimer (composed of three distinct subunits, one large (60 kDa) and two small (11 kDa), commonly forming (alpha beta gamma)3 trimers) [Krajewska 2009]
Molecular weight in Klebsiella aerogenes: 9000 Da (alpha2beta4tau4, 2 * 72000 + 4 * 11000 + 4 * 9000, SDS-PAGE) [Lee 1990]; 11000 Da (alpha2beta4tau4, 2 * 72000 + 4 * 11000 + 4 * 9000, SDS-PAGE) [Lee 1990]; 72000 Da (alpha2beta4tau4, 2 * 72000 + 4 * 11000 + 4 * 9000, SDS-PAGE) [Lee 1990]; 224000 Da (gel filtration) [Lee 1990]; 11100 Da (gamma subunit, method not specified) [Krajewska 2009]; 11700 Da (beta subunit, method not specified) [Krajewska 2009]; 60300 Da (alpha subunit, method not specified) [Krajewska 2009]

References:
[Moncrief 1995] Moncrief, M.B.C.; Hom, L.G.; Jabri, E.; Karplus, P.A.; Hausinger, R.P. Urease activity in the crystalline state (1995), Protein Sci., 4, 2234-2236.
[Perez-Perez 1994] Perez-Perez, G.I.; Gower, C.B.; Blaser, M.J. Effects of cations on Helicobacter pylori urease activity, release, and stability (1994), Infect. Immun., 62, 299-302.
[Turbett 1992] Turbett, G.R.; Hoj, P.B.; Horne, R.; Mee, B.J. Purification and characterization of the urease enzymes of Helicobacter species from humans and animals (1992), Infect. Immun., 60, 5259-5266.
[Pearson 2000] Pearson, M.A.; Park, I.S.; Schaller, R.A.; Michel, L.O.; Karplus, P.A.; Hausinger, R.P. Kinetic and structural characterization of urease active site variants (2000), Biochemistry, 39, 8575-8574.
[Martin 1992] Martin, P.R.; Hausinger, R.P. Site-directed mutagenesis of the active site cysteine in Klebsiella aerogenes urease (1992), J. Biochem., 267, 20024-20027.
[Park 1996] Park, I.S.; Hausinger, R.P. Metal ion interactions with urease and UreD-urease apoproteins (1996), Biochemistry, 35, 5352-5352.
[Lee 1990] Lee, M.H.; Mulrooney, S.B.; Hausinger, R.P. Purification, characterization, and in vivo reconstitution of Klebsiella aerogenes urease apoenzyme (1990), J. Bacteriol., 172, 4427-4431.
[Park 1993] Park, I.S.; Hausinger, R.P. Site-directed mutagenesis of Klebsiella aerogenes urease: identification of histidine residues that appear to function in nickel ligation, substrate binding and catalysis (1993), Protein Sci., 2, 1034-1041.
[Evans 1991] Evans, D.J.; Evans, D.G.; Kirkpatrick, S.S.; Graham, D.Y. Characterization of the Helicobacter pylori urease and purification of its subunits (1991), Microb. Pathog., 10, 15-26.
[Agha 2005] Agha, A.; Opekun, A.R.; Abudayyeh, S.; Graham, D.Y. Effect of different organic acids (citric, malic and ascorbic) on intragastric urease activity (2005), Aliment. Pharmacol. Ther., 21, 1145-1148.
[Xiao 2007] Xiao, Z.P.; Shi, D.H.; Li, H.Q.; Zhang, L.N.; Xu, C.; Zhu, H.L. Polyphenols based on isoflavones as inhibitors of Helicobacter pylori urease (2007), Bioorg. Med. Chem., 15, 3703-3710.
[Quiroz-Valenzuela 2008] Quiroz-Valenzuela, S.; Sukuru, S.C.; Hausinger, R.P.; Kuhn, L.A.; Heller, W.T. The structure of urease activation complexes examined by flexibility analysis, mutagenesis, and small-angle X-ray scattering (2008), Arch. Biochem. Biophys., 480, 51-57.
[Li 2009] Li, H.Q.; Xiao, Z.P.; Yin-Luo, Z.P.; Yan, T.; Lv, P.C.; Zhu, H.L. Amines and oximes derived from deoxybenzoins as Helicobacter pylori urease inhibitors (2009), Eur. J. Med. Chem., 44, 2246-2251.
[Hassani 2009] Hassani, A.R.; Ordouzadeh, N.; Ghaemi, A.; Amirmozafari, N.; Hamdi, K.; Nazari, R. In vitro inhibition of Helicobacter pylori urease with non and semi fermented Camellia sinensis (2009), Indian J. Med. Microbiol., 27, 30-34.
[Wassermann 2010] Wassermann, G.E.; Olivera-Severo, D.; Uberti, A.F.; Carlini, C.R. Helicobacter pylori urease activates blood platelets through a lipoxygenase-mediated pathway (2010), J. Cell. Mol. Med., 14, 2025-2034.
[Gang 2009] Gang, J.G.; Yun, S.K.; Hwang, S.Y. Helicobacter pylori urease may exist in two forms: evidence from the kinetic studies (2009), J. Microbiol. Biotechnol., 19, 1565-1568.
[Krajewska 2009] Krajewska, B. Ureases I. Functional, catalytic and kinetic properties: A review (2009), J. Mol. Catal. B, 59, 9-21.
[Zambelli 2009] Zambelli, B.; Turano, P.; Musiani, F.; Neyroz, P.; Ciurli, S. Zn2+-linked dimerization of UreG from Helicobacter pylori, a chaperone involved in nickel trafficking and urease activation (2009), Proteins, 74, 222-239.
[Xiao 2010] Xiao, Z.P.; Ma, T.W.; Fu, W.C.; Peng, X.C.; Zhang, A.H.; Zhu, H.L. The synthesis, structure and activity evaluation of pyrogallol and catechol derivatives as Helicobacter pylori urease inhibitors (2010), Eur. J. Med. Chem., 45, 5064-5070.
[Sokmen 2014] Sokmen, B.B.; Hasdemir, B.; Yusufoglu, A.; Yanardag, R. Some monohydroxy tetradecanoic acid isomers as novel urease and elastase inhibitors and as new antioxidants (2014), Appl. Biochem. Biotechnol., 172, 1358-1364.
[Heyl 2013] Heyl, K.A.; Fischer, A.; Goebel, U.B.; Henklein, P.; Heimesaat, M.M.; Bereswill, S. Inhibition of Helicobacter pylori urease activity in vivo by the synthetic nickel binding protein Hpn (2013), Eur. J. Microbiol. Immunol. (Bp.), 3, 77-80.
[Ndemangou 2013] Ndemangou, B.; Sielinou, V.T.; Vardamides, J.C.; Ali, M.S.; Lateef, M.; Iqbal, L.; Afza, N.; Nkengfack, A.E. Urease inhibitory isoflavonoids from different parts of Calopogonium mucunoides (Fabaceae) (2013), J. Enzyme Inhib. Med. Chem., 28, 1156-1161.
[Sheng 2015] Sheng, G.H.; Chen, X.F.; Li, J.; Chen, J.; Xu, Y.; Han, Y.W.; Yang, T.; You, Z.; Zhu, H.L. Synthesis, crystal structures and urease inhibition of N-(2-bromobenzylidene)-2-(4-nitrophenoxy) acetohydrazide and N-(4-nitrobenzylidene)-2-(4-nitrophenoxy)acetohydrazide (2015), Acta Chim. Slov., 62, 940-946 .
[Farrugia 2015] Farrugia, M.A.; Wang, B.; Feig, M.; Hausinger, R.P. Mutational and computational evidence that a nickel-transfer tunnel in UreD is used for activation of Klebsiella aerogenes urease (2015), Biochemistry, 54, 6392-6401 .
[Alomari 2019] Alomari, M.; Taha, M.; Imran, S.; Jamil, W.; Selvaraj, M.; Uddin, N.; Rahim, F. Design, synthesis, in vitro evaluation, molecular docking and ADME properties studies of hybrid bis-coumarin with thiadiazole as a new inhibitor of urease (2019), Bioorg. Chem., 92, 103235 .
[Qu 2015] Qu, D.; Niu, F.; Zhao, X.; Yan, K.X.; Ye, Y.T.; Wang, J.; Zhang, M.; You, Z. Synthesis, crystal structures, and urease inhibition of an acetohydroxamate-coordinated oxovanadium(V) complex derived from N-(3-bromo-2-hydroxybenzylidene)-4-methoxybenzohydrazide (2015), Bioorg. Med. Chem., 23, 1944-1949 .
[Macomber 2015] Macomber, L.; Minkara, M.S.; Hausinger, R.P.; Merz, K.M. Reduction of urease activity by interaction with the flap covering the active site (2015), J. Chem. Inf. Model., 55, 354-361 .
[Pan 2016] Pan, L.; Wang, C.; Yan, K.; Zhao, K.; Sheng, G.; Zhu, H.; Zhao, X.; Qu, D.; Niu, F.; You, Z. Synthesis, structures and Helicobacter pylori urease inhibitory activity of copper(II) complexes with tridentate aroylhydrazone ligands (2016), J. Inorg. Biochem., 159, 22-28 .
[Arora 2018] Arora, R.; Issar, U.; Kakkar, R. In silico study of the active site of Helicobacter pylori urease and its inhibition by hydroxamic acids (2018), J. Mol. Graph. Model., 83, 64-73 .